Organism: Staphylothermus marinus (strain ATCC 43588 / DSM 3639 / JCM 9404 / F1)

Sub-pathway: agmatine from L-arginine
Step 1 of 1: Arginine decarboxylase proenzyme, gene Smar_0500, UniProt A3DLU8, EC 4.1.1.19
  L-arginine + H(+) = agmatine + CO2 [RHEA:17641]
  Cofactors: pyruvate
  Evidence for the pathway: by sequence model

Pathway: agmatine biosynthesis (amine and polyamine biosynthesis) in Staphylothermus marinus (strain ATCC 43588 / DSM 3639 / JCM 9404 / F1).
